Operon: sraB
Organism: Escherichia coli K-12 MG1655
Source: RegulonDB 14.5
Location: 1146589-1146757, forward strand
Promoter sequences: the transcription start is the capital letter

Genes in order:
1. sraB (b4418): small RNA SraB

Transcription units:
- sraB, from promoter psrDp, start 0 from sraB, sequence agatttgcagtttttccagaagagcgcgacgccatggcgaggtggaggctaaaataagttTaggcatatttttttccatca; ends at a mapped terminator. Strong evidence, PMID 11448770.
